MNXR96568: CDS 16 0 20 4

Reaction: CTP + Pa hs 16 0 20 4 = diphosphate + Cdpdag hs 16 0 20 4
Not balanced or not checked.
Compounds:
- CTP (MNXM1103718; chebi:37563), C9H12N3O14P3, charge -4, SMILES NC1=NC(=O)N([C@@H]2O[C@H](COP(=O)([O-])OP(=O)([O-])OP(=O)([O-])[O-])[C@@H](O)[C@H]2O)C=C1
- Pa hs 16 0 20 4 (MNXM147251; biggM:pa_hs_16_0_20_4)
- diphosphate (MNXM11; chebi:33019), HO7P2, charge -3, SMILES [H]OP(=O)([O-])OP(=O)([O-])[O-]
- Cdpdag hs 16 0 20 4 (MNXM148144; biggM:cdpdag_hs_16_0_20_4)

The same reaction in each source database:
- BiGG CDS_16_0_20_4 (CDS 16 0 20 4): Diphosphate + Cdpdag hs 16 0 20 4[c] = CTP C9H12N3O14P3 + H+ + Pa hs 16 0 20 4[c]
